One subsystem of Zymomonas mobilis ZM4 (BioModels BIOMD0000001088), a genome-scale metabolic model of Zymomonas mobilis: 5 reactions and 3 genes.
The model assigns no subsystems; reactions are grouped by the KEGG pathway of their KEGG reaction, so a group may be only a fragment of its pathway.

1. glutamate synthase (NADPH/NADH) small AND large chain, EC 1.4.1.13, 1.4.1.14
   NADPH; TPNH; Reduced nicotinamide adenine dinucleotide phosphate + 2-Oxoglutarate; Oxoglutaric acid; 2-Ketoglutaric acid; alpha-Ketoglutaric acid + L-Glutamine; L-2-Aminoglutaramic acid + H+;Hydron → NADP+; NADP; Nicotinamide adenine dinucleotide phosphate; beta-Nicotinamide adenine dinucleotide phosphate; TPN; Triphosphopyridine nucleotide; beta-NADP+ + 2 L-Glutamate; L-Glutamic acid; L-Glutaminic acid; Glutamate  (cytoplasm)
   Genes: Q5NNH0 and Q5NNG9

2. glutamic dehydrogenase, EC 1.4.1.3
   NADPH; TPNH; Reduced nicotinamide adenine dinucleotide phosphate + Ammonia; NH3 + 2-Oxoglutarate; Oxoglutaric acid; 2-Ketoglutaric acid; alpha-Ketoglutaric acid + H+;Hydron ⇌ H2O;Water + NADP+; NADP; Nicotinamide adenine dinucleotide phosphate; beta-Nicotinamide adenine dinucleotide phosphate; TPN; Triphosphopyridine nucleotide; beta-NADP+ + L-Glutamate; L-Glutamic acid; L-Glutaminic acid; Glutamate  (cytoplasm)

3. glutamic dehydrogenase, EC 1.4.1.3
   H2O;Water + NAD+; NAD; Nicotinamide adenine dinucleotide; DPN; Diphosphopyridine nucleotide; Nadide; beta-NAD+ + L-Glutamate; L-Glutamic acid; L-Glutaminic acid; Glutamate ⇌ NADH; DPNH; Reduced nicotinamide adenine dinucleotide + Ammonia; NH3 + 2-Oxoglutarate; Oxoglutaric acid; 2-Ketoglutaric acid; alpha-Ketoglutaric acid + H+;Hydron  (cytoplasm)

4. glutamate synthase (NADPH/NADH) small AND large chain, EC 1.4.1.13, 1.4.1.14
   NADH; DPNH; Reduced nicotinamide adenine dinucleotide + 2-Oxoglutarate; Oxoglutaric acid; 2-Ketoglutaric acid; alpha-Ketoglutaric acid + L-Glutamine; L-2-Aminoglutaramic acid + H+;Hydron → NAD+; NAD; Nicotinamide adenine dinucleotide; DPN; Diphosphopyridine nucleotide; Nadide; beta-NAD+ + 2 L-Glutamate; L-Glutamic acid; L-Glutaminic acid; Glutamate  (cytoplasm)
   Genes: Q5NNH0 and Q5NNG9

5. glutamine synthetase, EC 6.3.1.2
   ATP; Adenosine 5'-triphosphate + Ammonia; NH3 + L-Glutamate; L-Glutamic acid; L-Glutaminic acid; Glutamate → ADP; Adenosine 5'-diphosphate + Orthophosphate; Phosphate; Phosphoric acid; Orthophosphoric acid + L-Glutamine; L-2-Aminoglutaramic acid + H+;Hydron  (cytoplasm)
   Genes: Q5NQ88

Subsystem: Nitrogen metabolism